Pathway figure: Gene expression of plant hormone biosynthesis pathway in the intraspecific hybrid fruit of H
Paper: Plant Hormone Pathway Is Involved in Regulating the Embryo Development Mechanism of the Hydrangea macrophylla Hybrid. Yali Zhu, et al. Int J Mol Sci. 2024 Jul;25(14). PMC11276702, F7
Automatic matches of the figure's words to Homo sapiens gene names (unchecked): SI, TAM, DAO, LOX, ADO

Caption: Gene expression of plant hormone biosynthesis pathway in the intraspecific hybrid fruit of H. macrophylla. (a) IAA biosynthesis pathway; (b) CK biosynthesis pathway; (c) ABA biosynthetic pathway; (d) GA biosynthetic pathway; (e) JA biosynthetic pathway; (f) ethylene biosynthetic pathway; (g) SA biosynthetic pathway; (h) BR biosynthetic pathway
